9930038B18Rik: innate immunity interactions
Curated in InnateDB. Organism: Mus musculus.

Stat4 interacts with 9930038B18Rik (transcriptional regulation; 9930038B18Rik dna). chromatin immunoprecipitation array, CD4-positive helper T cell, PMID 19710469